Ethanolamine degradation in Pseudomonas putida (strain GB-1)

Class: Amine and polyamine degradation

Member: Ethanolamine ammonia-lyase small subunit, gene eutC (PputGB1_0587), UniProt B0KL94, EC 4.3.1.7
  ethanolamine = acetaldehyde + NH4(+) [RHEA:15313]
  Cofactors: adenosylcob(III)alamin
  Location: Bacterial microcompartment
  Function: Catalyzes the deamination of various vicinal amino-alcohols to oxo compounds. Allows this organism to utilize ethanolamine as the sole source of nitrogen and carbon in the presence of external vitamin B12.
  Evidence for the pathway: by sequence model
